# Oxypurinol (USAN)
KEGG drug D02365
Also called: Oxipurinol (INN)

[Properties]
* Formula: C5H4N4O2
* Exact mass: 152.0334
* Mol weight: 152.11

[Efficacy]
* Gout suppressant, Uric acid biosynthesis inhibitor, Xanthine oxidase inhibitor

[Targets]
* XDH

[Pathways of the targets]
* Purine metabolism (hsa00230)
* Peroxisome (hsa04146)

[Class]
* Cardiovascular agent
* DG01503  Xanthine dehydrogenase inhibitor
* Musculo-skeletal system agent
* DG03130  Xanthin oxidase inhibitor

[Classification]
* Drug groups > Cardiovascular agent > DG01503  Xanthine dehydrogenase inhibitor
* Drug groups > Musculo-skeletal system agent > DG03130  Xanthin oxidase inhibitor
* Target-based classification of drugs > Enzymes > Oxidoreductases (EC1) > Xanthine dehydrogenase/oxidase > XDH

[Comment]
* Same as: C07599

[Cross-references]
* CAS: 2465-59-0
* PubChem: 7849424
* PDB-CCD: 141[PDBj]
* LigandBox: D02365
* NIKKAJI: J9.510I
